Reaction class: N4x-N5x:*-*:C8y+C8y-C8y+C8y; N5x-N4y:*-C1b:C8y+C8y-C8y+C8y
KEGG reaction class RC03201 (atom-type changes at the reaction centre, the different atoms and the matched atoms)

## Substrate-product pairs
  Riboflavin / Lumichrome

## Reactions
  Riboflavin + H2O <=> Ribitol + Lumichrome (R01732)

## Pathways
  Riboflavin metabolism (rn00740)
